Regulon: LacI regulon
Species: Erwinia carotovora subsp. atroseptica SCRI1043
Database: RegPrecise 3
Biological process: Lactose utilization
Effector: Allolactose
Regulator family: LacI
Regulator locus tag: ECA1491
Regulog: LacI - Enterobacteriales
Regulator type: Transcription factor
Regulation mode: repressor
Size: 2 genes in 1 operons
Method: comparative genomics reconstruction; positions are relative to the first gene's start codon

Regulated operons:
Operon lacZ-lacY
  Site: AATTGTGAGCGGATAACAATT at -73 (score 7.4)
  lacZ (ECA1490): Beta-galactosidase (EC 3.2.1.23)
  lacY (ECA1489): Lactose permease, MFS family
